Candidate Homo sapiens genes, from OCR of the figure and alias matching: RXRA, CYP3A4, CYP2C8

Caption: Significant genes from EDGE analysis (see ) were used to visualize phenobarbital-induced temporal changes in the pathway (Ingenuity Pathways Analysis) for Car-mediated xenobiotic metabolism in mouse liver. Biological function and relationships among gene products are identified at the bottom of the figure. Nodes shaded green are down-regulated and red nodes are up-regulated genes as compared to time-matched control samples. Abbreviations: PP2A, serine/threonine protein phosphatase 2A; HSP90, heat shock protein 90; CCRP, DnaJ (Hsp40) homolog, subfamily C, member 7; GRIP, glutamate receptor interacting protein 1; NCOA, nuclear receptor coactivator; CAMK, calcium/calmodulin-dependent protein kinase; RXR-alpha, retinoid x receptor-alpha; CYP3A4/CYP3A7/CYP2C8, cytochrome P450 isoforms; ALDH, aldehyde dehydrogenase; SULT, sulfotransferase; GST, glutathione-s-transferase; MRP3, ATP-binding cassette, sub-family C (CFTR/MRP), member 3.
Paper: Time-course Comparison of Xenobiotic Activators of CAR and PPARα in Mouse Liver. Pamela K. Ross, et al. Toxicol Appl Pharmacol. ;235(2):199-207. PMC2654411, F3
Pathway figure: Time-course Comparison of Xenobiotic Activators of CAR and PPARα in Liver
